MNXR165172: reaction in the MetaNetX namespace

Reaction: digitoxigenin (MNXM50693) + a reduced flavin (MNXM728238) + O2 (MNXM735438) = gitoxigenin (MNXM54995) + an oxidized flavin (MNXM729100) + H2O (WATER)
Not balanced or not checked.
Compounds:
- digitoxigenin (MNXM50693; chebi:42219), C23H34O4, charge 0, SMILES C[C@]12CC[C@H](O)C[C@H]1CC[C@@H]1[C@@H]2CC[C@]2(C)[C@@H](C3=CC(=O)OC3)CC[C@]12O
- a reduced flavin (MNXM728238; chebi:62787), C12H11N4O2*, charge 0, SMILES [*]N1C2=CC(C)=C(C)C=C2NC2=C1NC(=O)NC2=O
- O2 (MNXM735438; chebi:15379), O2, charge 0, SMILES O=O
- gitoxigenin (MNXM54995; chebi:38105), C23H34O5, charge 0, SMILES C[C@]12CC[C@H](O)C[C@H]1CC[C@@H]1[C@@H]2CC[C@]2(C)[C@@H](C3=CC(=O)OC3)[C@@H](O)C[C@]12O
- an oxidized flavin (MNXM729100; chebi:60531), C12H8N4O2*, charge -1, SMILES [*]N1C2=CC(C)=C(C)C=C2N=C2C(=O)[N-]C(=O)N=C21
- H2O (WATER; mnx:WATER), H2O, charge 0, SMILES [H]O[H]
EC numbers: 1.14.14.M47

The same reaction in each source database:
- MetaCyc RXN-20962: digitoxigenin + a reduced [NADPH-hemoprotein reductase] + dioxygen => gitoxigenin + an oxidized [NADPH-hemoprotein reductase] + H2O
